Cep97 (MGI:MGI:1921451)
GO-CAM causal activity model. Organism: Mus musculus.

Annotated activities:
- Cep97 has no recorded molecular function [no data found: GO_REF:0000015]
Other statements:
- Cep97 (part of protein-containing complex) [sequence orthology: PMID 24421332]